Target: RGS14
Organism: Homo sapiens
Identifier: O43566
Protein name: Regulator of G protein signaling 14

Regulation collected from pathway and interaction resources:
RAP1A (Ras-related protein Rap-1A) activates RGS14 [HPRD, KEGG, SPIKE; PMID 10926822, 16189514]
PRKACA (cAMP-dependent protein kinase catalytic subunit alpha) activates RGS14 [HPRD, PhosphoNetworks, PhosphoPoint, PhosphoSite, SIGNOR, Wang, iPTMnet, phosphoELM; PMID 12534294]
Signalling regulators without a cited paper, each acts on RGS14: PRKX, PRKY [HPRD, PhosphoSite, phosphoELM]
Signalling regulators without a cited paper, each activates RGS14: SNRK [PhosphoNetworks, Wang]; TERF2IP [KEGG]
MYCN (N-myc proto-oncogene protein) induces transcription of RGS14 [HTRI, HTRIdb, DoRothEA confidence D; PMID 16093321]
Phosphorylation at Ser260 by PRKACA [HPRD, KEA, PhosphoNetworks, PhosphoSite, SIGNOR, phosphoELM; PMID 12534294]; PRKX [HPRD, PhosphoSite, phosphoELM]; PRKY [HPRD, PhosphoSite, phosphoELM]
Phosphorylation at Thr495 by PRKACA [HPRD, KEA, PhosphoSite, SIGNOR, phosphoELM; PMID 12534294]; PRKX [HPRD, PhosphoSite, phosphoELM]; PRKY [HPRD, PhosphoSite, phosphoELM]
Binding partners, no direction known: GNAI1 [BioGRID, HINT, HPRD, InnateDB, IntAct, Lit-BM-17, SPIKE; PMID 11976690, 11387333, 17603074, 19899154, 21115486, 21388199, 22383884, 33961781, 23250758, 21988832, 26186194, 16189514]; GNAI2 [HPRD, SPIKE; PMID 11387333, 16189514]; GNAI3 [HINT, HPRD, HuRI, IntAct, Lit-BM-17; PMID 11387333, 33961781, 21988832, 32296183, 26186194]; GNAO1 [HPRD, SPIKE; PMID 10926822, 16189514]; HRAS [DIP, InnateDB; PMID 24441586, 23250758]; TRAF2 [HPRD, SPIKE; PMID 16189514, 16713569]

Intercellular roles and location: intracellular, plasma membrane, receptor